Type: chemical
Organism: Homo sapiens

Targets:
[this chemical] down-regulates the activity of PTGS2 by chemical inhibition. PMID 9083488

Regulator: piroxicam
Identifier: CHEBI:8249